Isopentenyl diphosphate biosynthesis via DXP pathway in Listeria monocytogenes serovar 1/2a (strain ATCC BAA-679 / EGD-e)

Class: Isoprenoid biosynthesis

Sub-pathway: isopentenyl diphosphate from 1-deoxy-D-xylulose 5-phosphate
Step 1 of 6: 1-deoxy-D-xylulose 5-phosphate reductoisomerase, gene dxr (lmo1317), UniProt Q8Y7G4, EC 1.1.1.267
  1-deoxy-D-xylulose 5-phosphate + NADPH + H(+) => 2-C-methyl-D-erythritol 4-phosphate + NADP(+) [RHEA:13717]
  Cofactors: Mg(2+), Mn(2+)
  Function: Catalyzes the NADPH-dependent rearrangement and reduction of 1-deoxy-D-xylulose-5-phosphate (DXP) to 2-C-methyl-D-erythritol 4-phosphate (MEP).
  Evidence for the pathway: by sequence model
Step 2 of 6: 2-C-methyl-D-erythritol 4-phosphate cytidylyltransferase, gene ispD (lmo0235), UniProt Q8YAB5, EC 2.7.7.60
  2-C-methyl-D-erythritol 4-phosphate + CTP + H(+) = 4-CDP-2-C-methyl-D-erythritol + diphosphate [RHEA:13429]
  Function: Catalyzes the formation of 4-diphosphocytidyl-2-C-methyl-D-erythritol from CTP and 2-C-methyl-D-erythritol 4-phosphate (MEP).
Step 3 of 6: 4-diphosphocytidyl-2-C-methyl-D-erythritol kinase, gene ispE (lmo0190), UniProt Q8YAE1, EC 2.7.1.148
  4-CDP-2-C-methyl-D-erythritol + ATP = 4-CDP-2-C-methyl-D-erythritol 2-phosphate + ADP + H(+) [RHEA:18437]
  Function: Catalyzes the phosphorylation of the position 2 hydroxy group of 4-diphosphocytidyl-2C-methyl-D-erythritol.
  Evidence for the pathway: by sequence model
Step 4 of 6: 2-C-methyl-D-erythritol 2,4-cyclodiphosphate synthase, gene ispF (lmo0236), UniProt Q8YAB4, EC 4.6.1.12
  4-CDP-2-C-methyl-D-erythritol 2-phosphate = 2-C-methyl-D-erythritol 2,4-cyclic diphosphate + CMP [RHEA:23864]
  Cofactors: a divalent metal cation
  Evidence for the pathway: by sequence model
Step 5 of 6: 4-hydroxy-3-methylbut-2-en-1-yl diphosphate synthase (flavodoxin), gene ispG (lmo1441), UniProt P58668, EC 1.17.7.3
  (2E)-4-hydroxy-3-methylbut-2-enyl diphosphate + oxidized [flavodoxin] + H2O + 2 H(+) = 2-C-methyl-D-erythritol 2,4-cyclic diphosphate + reduced [flavodoxin] [RHEA:43604]
  Cofactors: [4Fe-4S] cluster
  Function: Converts 2C-methyl-D-erythritol 2,4-cyclodiphosphate (ME-2,4cPP) into 1-hydroxy-2-methyl-2-(E)-butenyl 4-diphosphate.
  Evidence for the pathway: by sequence model
Step 6 of 6: 4-hydroxy-3-methylbut-2-enyl diphosphate reductase, gene ispH (lmo1451), UniProt P58676, EC 1.17.7.4
  isopentenyl diphosphate + 2 oxidized [2Fe-2S]-[ferredoxin] + H2O = (2E)-4-hydroxy-3-methylbut-2-enyl diphosphate + 2 reduced [2Fe-2S]-[ferredoxin] + 2 H(+) [RHEA:24488]
  dimethylallyl diphosphate + 2 oxidized [2Fe-2S]-[ferredoxin] + H2O = (2E)-4-hydroxy-3-methylbut-2-enyl diphosphate + 2 reduced [2Fe-2S]-[ferredoxin] + 2 H(+) [RHEA:24825]
  Cofactors: [4Fe-4S] cluster
  Evidence for the pathway: by sequence model
